Organism: Bacillus subtilis (strain 168)

Member: Putative undecaprenyl-phosphate N-acetylgalactosaminyl 1-phosphate transferase, gene tuaA (BSU35610), UniProt O32274, EC 2.7.8.40
  di-trans,octa-cis-undecaprenyl phosphate + UDP-N-acetyl-alpha-D-galactosamine = N-acetyl-alpha-D-galactosaminyl-di-trans,octa-cis-undecaprenyl diphosphate + UMP [RHEA:36787] PMID:10048024
  Location: Cell membrane; Single-pass membrane protein
  Function: Might mediate the very first reaction in teichuronic synthesis, i.e. the formation of lipid-linked N-acetylglucosamine.
  Evidence for the pathway: curator inference (PMID:10048024)
Member: Teichuronic acid biosynthesis protein TuaB, gene tuaB (BSU35600), UniProt O32273
  Location: Cell membrane; Multi-pass membrane protein
  Function: Might be involved in the translocation of teichuronic acid repeating units from the inner to the outer surface of the membrane.
Member: Putative teichuronic acid biosynthesis glycosyltransferase TuaC, gene tuaC (BSU35590), UniProt O32272, EC 2.4.-.-
Member: Teichuronic acid biosynthesis protein TuaE, gene tuaE (BSU35570), UniProt O32270
  Location: Cell membrane; Multi-pass membrane protein
  Function: Might be involved in the polymerization of teichuronic acid repeating units after their translocation to the outer surface of the membrane.
Member: Teichuronic acid biosynthesis protein TuaF, gene tuaF (BSU35560), UniProt O32269
  Location: Cell membrane; Multi-pass membrane protein
Member: Putative teichuronic acid biosynthesis glycosyltransferase TuaG, gene tuaG (BSU35550), UniProt O32268, EC 2.4.-.-
Member: Putative teichuronic acid biosynthesis glycosyltransferase TuaH, gene tuaH (BSU35540), UniProt O32267, EC 2.4.-.-

Pathway: teichuronic acid biosynthesis (cell wall biogenesis) in Bacillus subtilis (strain 168).
